N-Nitrosodimethylamine degradation pathway (EAWAG Biocatalysis/Biodegradation Database)

N-Nitrosodimethylamine (NDMA) is a byproduct of chlorination and wastewater treatment. It is a mutagen and suspected carcinogen. It volatilizes from soil very easily, and can contaminate groundwater (Yang et al. 2005). There are several studies examining mammalian degradation, but less is known about its microbial degradation.
The microbial metabolism begins when toluene-4-monooxygenase converts NDMA to N-nitrodimethylamine (NTDMA) by oxygenating the nitrogen. Several other enzymes with broad specificity, like alkane monooxygenases, can transform NDMA as well. Some example organisms include: Rhodococcus ruber ENV425P, Mycobacterium vaccae JOB5, and Methylosinus trichospoium OB3b (Sharp et al. 2005). N-Nitrodimethylamine is transformed to N-nitromethylamine (NTMA) and formaldehyde, which funnel to intermediary metabolism. Pseudomonas mendocina KR1 transformed this compound but could not grow on it or mineralize it significant amounts, suggesting the reaction is cometabolic. However, other reactions in the NDMA microbial degradation pathway are not yet understood.
NDMA is also thought to become demethylated to form methanol by an unidentified minor pathway that resembles the mammalian demethylation. Formaldehyde was shown not to be reduced to methanol in Pseudomonas KR1 (Fournier et al., 2006). Methylamine was also detected, but it is not clear whether it is a product of NTDMA, NTMA, or part of a different pathway (Kaplan et al., 1985). It is also not clear whether formaldehyde is a product of methylamine, or the result of removing a hydroxylated methyl group from NDMA, as in in the mammalian oxidative pathway, or NTDMA (depicted below), as proposed in Fournier et al., (2006).
Organisms known to start this pathway: Methylosinus trichosporium OB3b; Mycobacterium vaccae JOB-5; Pseudomonas mendocina KR1; Ralstonia pickettii PKO1.

Reactions in order from the starting compound:
1. toluene 4-monooxygenase (EC 1.14.13.-): N-Nitrosodimethylamine (CN(C)N=O) + NAD(P)H + H+ + O2 => N-Nitrodimethylamine (CN(C)[N+]([O-])=O) + NAD(P)+ + H2O; reference: Fournier D, Hawari J, Streger SH, McClay K, Hatzinger PB. Appl Environ Microbiol (2006) 72(10): 6693-8.
2. N-nitrodimethylamine hydroxylase (EC 1.14.-.-): N-Nitrodimethylamine (CN(C)[N+]([O-])=O) + O2 + 2H+ + 2e- => Formaldehyde (C=O) + N-Nitromethylamine (CN[N+]([O-])=O) + H2O; via [N-(Hydroxymethyl)-N-methylnitramide]; reference: Fournier D, Hawari J, Streger SH, McClay K, Hatzinger PB. Appl Environ Microbiol (2006) 72(10): 6693-8.

Text map:
                                     N-Nitrosodimethylamine
                                   Pseudomonas mendocina KR1
                                 Methylosinus trichosporium OB3b
                                    Mycobacterium vaccae JOB-5
                                     Ralstonia pickettii PKO1
                                               |
                                               |
                                               | toluene
                                               | 4-monooxygenase
                                               |
                                               | soluble methane monooxygenase (sMMO)
                                               |
                                               |
                                               v
                                      N-Nitrodimethylamine
                                               |
                                               |
                                               | N-nitrodimethylamine
                                               | hydroxylase
                                               |
                                               |
                                               v
                                  Formaldehyde + N-Nitromethylamine
                                        |
                                        |
                                        |
                                        |
                                        v
                                      to the
                                C1 Metabolic Cycle